A KEGG ortholog group

[Pathways]
  Calcium signaling pathway (map04020)
  cAMP signaling pathway (map04024)
  Cardiac muscle contraction (map04260)
  Adrenergic signaling in cardiomyocytes (map04261)
  Apelin signaling pathway (map04371)
  Circadian entrainment (map04713)
  Insulin secretion (map04911)
  Oxytocin signaling pathway (map04921)
  Pancreatic secretion (map04972)
  Prion disease (map05020)
  Pathways of neurodegeneration - multiple diseases (map05022)
  Hypertrophic cardiomyopathy (map05410)
  Arrhythmogenic right ventricular cardiomyopathy (map05412)
  Dilated cardiomyopathy (map05414)
  Diabetic cardiomyopathy (map05415)

[Diseases]
  Arrhythmogenic right ventricular cardiomyopathy (H00293)
  Catecholaminergic polymorphic ventricular tachycardia (H01019)
  Ventricular arrhythmias due to cardiac ryanodine receptor calcium release deficiency syndrome (H02848)

[Functional classification]
  KEGG Orthology (KO) > Brite Hierarchies > Protein families: signaling and cellular processes > Ion channels
  KEGG Orthology (KO) > Brite Hierarchies > Protein families: signaling and cellular processes > Domain-containing proteins not elsewhere classified
  Ion channels > Voltage-gated cation channels > Ryanodine receptor
  Domain-containing proteins not elsewhere classified > EF-hand domain-containing proteins > Other EF-hand domain-containing proteins

Name of this ortholog: ryanodine receptor 2
KEGG ortholog K04962
Symbol: RYR2

[Genes in model organisms]
  Homo sapiens (human): RYR2
  Mus musculus (house mouse): Ryr2
  Drosophila melanogaster (fruit fly): RyR
  Caenorhabditis elegans (nematode): unc-68
  Rattus norvegicus (rat): Ryr2
  Danio rerio (zebrafish): ryr2a, ryr2b

[Cross-references]
  GO: 0005219
  TC: 1.A.3.1

[References]
  Tunwell RE et al. The human cardiac muscle ryanodine receptor-calcium release channel: identification, primary structure and topological analysis. Biochem J 318 ( Pt 2):477-87 (1996) PMID:8809036
